toluene degradation to benzoyl-CoA (anaerobic)

Source: MetaCyc pathway diagram

Processes:
1. 2-carboxymethyl-3-hydroxyphenylpropanoyl-CoA + NAD+ => H+ + benzoylsuccinyl-CoA + NADH
   catalysed by: 2-carboxymethyl-3-hydroxyphenylpropanoyl-CoA dehydrogenase (BbsD, BbsC)
2. coenzyme A + benzoylsuccinyl-CoA => succinyl-CoA + benzoyl-CoA
   catalysed by: BbsB
3. succinyl-CoA + (R)-2-benzylsuccinate <=> (R)-benzylsuccinyl-CoA + succinate
   catalysed by: succinyl-CoA:benzylsuccinate CoA-transferase (BbsE, BbsF)
4. an oxidized electron-transfer flavoprotein + H+ + (R)-benzylsuccinyl-CoA => (E)-2-benzylidenesuccinyl-CoA + a reduced electron-transfer flavoprotein
   catalysed by: BbsG (needs or is activated by FAD) (inhibited by (S)-benzylsuccinyl-CoA)
5. (R)-2-benzylsuccinate => toluene + fumarate
   catalysed by: BSS (BssC, BssB, BssA); BSS (BssB, BssC, BssA) (inhibited by benzyl alcohol, benzaldehyde)
6. 2-carboxymethyl-3-hydroxyphenylpropanoyl-CoA => (E)-2-benzylidenesuccinyl-CoA + H2O
   catalysed by: BbsH

Identifier: PWY-81
